Caption: Resistance to stress conditions is essential for melanoma cells survival. We propose that oncogenic BRAFV600Esignaling (left panel) protects to apoptosis by regulating BH3-family members and confers resistance to low energy conditions promoting the uncoupling of LKB1 and AMPK through Erk1/2 and p90Rsk. Under this condition BRAF mutant cells have a limited response to low energy conditions. On the right panel the inhibition of BRAF signaling allows the formation of the LKB1-AMPK complexes restoring the energy stress pathway and promoting the down-regulation of anti-apoptotic proteins such as Mcl1. The activation of AMPK by metabolic stress conditions and the inhibition of BRAF signaling would have synergistic effects promoting apoptosis.
Paper: Uncoupling of the LKB1-AMPKα Energy Sensor Pathway by Growth Factors and Oncogenic BRAFV600E . Rosaura Esteve-Puig, et al. PLoS One. 2009;4(3):e4771. PMC2651576, F6
Pathway figure: Uncoupling of the LKB1-AMPKA Energy Sensor Pathway by Growth Factors and Oncogenic BRAFV600E
